MNXR155345: Coproporphyrin III ferrochelatas

Reaction: Fe-Coproporphyrin III (MNXM1092975) = Fe(2+) (MNXM1370983) + coproporphyrin III (MNXM164684)
Not balanced or not checked.
Compounds:
- Fe-Coproporphyrin III (MNXM1092975; biggM:fecpp3)
- Fe(2+) (MNXM1370983; chebi:29033), Fe, charge 2, SMILES [Fe+2]
- coproporphyrin III (MNXM164684; chebi:131725), C36H34N4O8, charge -4, SMILES CC1=C2/C=C3\N=C(/C=C4\N/C(=C\C5=N/C(=C\C(=C1CCC(=O)[O-])N2)C(C)=C5CCC(=O)[O-])C(C)=C4CCC(=O)[O-])C(CCC(=O)[O-])=C3C

The same reaction in each source database:
- BiGG CPP3FC (Coproporphyrin III ferrochelatas): 2 H+ + Fe-Coproporphyrin III = Fe2+ mitochondria + Coproporphyrin III
